TSHR: pathway-derived functional interactions
Reactome functional interaction network. Organism: Homo sapiens.

TSHR acts on and is acted on by [activation] ARF6.
TSHR is acted on by [catalysis, same complex, shared input] GNAS, GNB1, GNG2.
TSHR is acted on by [catalysis, shared input] ADORA2B.
TSHR is functionally linked, without direction, to [same complex, shared input] CGA, GPHA2, GPHB5, TSHB.